Automatic matches of the figure's words to Homo sapiens gene names (unchecked): RELA, RELB, MT3, CYP2E1, GPX1

Caption: Activation of NF-κB and regulation of downstream transcriptional antioxidant and pro-oxidant targets. NF-κB is activated primarily by two pathways: the canonical pathway (shown on left) and the noncanonical pathway (shown on right). Downstream binding of the NF-κB proteins to DNA regulates downstream transcriptional targets. Shown are many potential antioxidant and pro-oxidant targets that have been proposed in the literature.
Paper: Crosstalk of reactive oxygen species and NF-κB signaling. Michael J Morgan, et al. Cell Res. 2011 Jan;21(1):103-115. PMC3193400, F2
Pathway figure: Activation of NFKB and regulation of downstream transcriptional antioxidant and pro-oxidant targets
